SynGO synapse annotation of Usp5
GO-CAM causal activity model. Organism: Mus musculus.
Rationale: Figure 3: The deubiquitinating enzyme USP5 interacts with Cav3.2 channels. Figure 6: USP5 regulation of Cav3.2 channels in dorsal root ganglia neurons and dorsal horn synapses. "To determine if the effects of USP5 occurred via Cav3.2 T-type channels, we designed Tat peptides to competitively disrupt USP5 binding to the Cav3.2 domain III-IV linker (Figure 6A). ... To test if these synaptic T-type channels are regulated by USP5, we performed miniature excitatory postsynaptic current recordings from spinal cord slices from the lumbar region (Figures 6D and 6E). ... One third of the nickel-sensitive cells displayed a statistically significant increase in interevent interval in response to the Tat-3.2-III-IV peptide (which was quantified and compared to the nonresponders) (Figure 6E). ... To determine if USP5 regulation occurs in synaptic nerve terminals from afferent fibers rather than excitatory interneurons, we examined the effect of the Tat-3.2-III-IV peptide on T-type channel-mediated events in spinal cord slices evoked by paired pulse stimulation of the dorsal root entry zone. As shown in Figures 6F and 6G, the peptide resulted in a statistically significant increase in paired pulse ratio but not a statistically significant decrease in evoked EPSC amplitude. ... Altogether, these experiments indicate that USP5 regulation of Cav3.2 channels occurs both in cell bodies and in synaptic nerve terminals arising from DRG neurons, which collectively would result in an enhancement of afferent pain signaling.". Experimental description: Figure 6 legend: "Examples of calcium fluorescence measurements in acutely dissociated mouse DRG neurons before and after application of either the Tat-3.2-III-IV or C terminus control peptide (Tat-3.2-CT) in response to a 25 mM KCl-induced depolarization."

Annotated activities:
1. activity of Usp5 [cell fractionation, cell-based assay, direct assay, knockout, patch-clamp recording, pharmacological assay, qualitative western immunoblotting: PMID 25189210]
   part of: regulation protein catabolic process at presynapse (occurs in dorsal root ganglion) [PMID 25189210]

Gene products: Usp5